Relations of Homo sapiens MT1IP in Comparative Toxicogenomics Database, through Pathway Commons

MT1IP is affected by 4,4'-sulfonyldiphenol [PMID 31601247]; 5-aza-2'-deoxycytidine [PMID 23300844]; Arsenic [PMID 32525701]; Resveratrol [PMID 23557933]; bisphenol A [PMID 31601247]; butan-1-ol [PMID 29432896]; cadmium atom [PMID 35301059]; chloropicrin [PMID 26352163]; cisplatin [PMID 23300844]; crocidolite asbestos [PMID 29523930]; cytarabine [PMID 21198554]; fulvestrant [PMID 31601247]; sodium arsenite [PMID 24516582]; temozolomide [PMID 31758290]; valproic acid [PMID 29154799].